MNXR169903: 5-phospho-D-xylono-1,4-lactone hydrolase

Reaction: H(+) (MNXM1) + 5-phospho-D-xylonate (MNXM745061) = D-xylono-1,4-lactone 5-phosphate (MNXM745062) + H2O (WATER)
Mass and charge balanced.
Compounds:
- H(+) (MNXM1; mnx:PROTON), H, charge 1, SMILES [H+]
- 5-phospho-D-xylonate (MNXM745061; chebi:136749), C5H8O9P, charge -3, SMILES O=C([O-])[C@H](O)[C@@H](O)[C@H](O)COP(=O)([O-])[O-]
- D-xylono-1,4-lactone 5-phosphate (MNXM745062; chebi:136751), C5H7O8P, charge -2, SMILES O=C1O[C@H](COP(=O)([O-])[O-])[C@H](O)[C@H]1O
- H2O (WATER; mnx:WATER), H2O, charge 0, SMILES [H]O[H]
EC numbers: 3.1.1.104 (5-phospho-D-xylono-1,4-lactonase); 3.1.1.25 (1,4-lactonase)

The same reaction in each source database:
- KEGG R12248 (5-phospho-D-xylono-1,4-lactone hydrolase): D-Xylono-1,4-lactone 5-phosphate + H2O <=> 5-Phospho-D-xylonate
- MetaCyc RXN-19752: D-xylono-1,4-lactone 5-phosphate + H2O => 5-phospho-D-xylonate + H+
- Rhea 52644: D-xylono-1,4-lactone 5-phosphate + H2O = 5-phospho-D-xylonate + H(+)
- ModelSEED rxn47530: H2O + D-xylono-1,4-lactone 5-phosphate = H+ + 5-phospho-D-xylonate
